Organism: Bacillus licheniformis DSM 13
Source: RegPrecise 3
Regulator type: Transcription factor
Regulation mode: repressor (activator)
Size: 16 genes in 6 operons
Method: comparative genomics reconstruction; positions are relative to the first gene's start codon

Regulated operons:
- argC-argJ-argB-argD. Sites: TTGAAAAAATATTAAA at -90 (score 4.2); ATTAATTTTTATTCAT at -63 (score 5.1). Genes: argC (BLi01206): N-acetyl-gamma-glutamyl-phosphate reductase (EC 1.2.1.38); argJ (BLi01207): Glutamate N-acetyltransferase (EC 2.3.1.35) / N-acetylglutamate synthase (EC 2.3.1.1); argB (BLi01208): Acetylglutamate kinase (EC 2.7.2.8); argD (BLi01209): Acetylornithine aminotransferase (EC 2.6.1.11).
- artQ-artM. Site: ATTAATAAAAATGAAG at -280 (score 4.8). Genes: artQ (BLi02575): Arginine ABC transporter, permease protein; artM (BLi02574): Arginine ABC transporter, ATP-binding protein.
- artP. Site: ACGAATAAATATTCAA at -39 (score 4.5). Genes: artP (BLi02577): Arginine ABC transporter, substrate-binding protein.
- arcA-arcB-arcC-arcD. Site: TATCATAATTATTCAT at -140 (score 4.6). Genes: arcA (BLi04163): Arginine deiminase (EC 3.5.3.6); arcB (BLi04164): Ornithine carbamoyltransferase (EC 2.1.3.3); arcC (BLi04165): Arginine/ornithine antiporter; arcD (BLi04166): Carbamate kinase (EC 2.7.2.2).
- argG-argH. Site: ATGTATTTTTATTAAA at -67 (score 4.8). Genes: argG (BLi03084): Argininosuccinate synthase (EC 6.3.4.5); argH (BLi03083): Argininosuccinate lyase (EC 4.3.2.1).
- carA-carB-argF. Site: AAGTATAAAAATTCAT at -52 (score 4.6). Genes: carA (BLi01210): Carbamoyl-phosphate synthase small chain (EC 6.3.5.5); carB (BLi01211): Carbamoyl-phosphate synthase large chain (EC 6.3.5.5); argF (BLi01212): Ornithine carbamoyltransferase (EC 2.1.3.3).

Regulon: ArgR regulon
Biological process: Arginine biosynthesis; Arginine degradation
Effector: Arginine
Regulator family: ArgR
Regulator locus tag: BLi02596, BLi04162
Regulog: ArgR - Bacillales
